Organism: Homo sapiens
Assembly: Heterodimer

Components:
ATF4 (Cyclic AMP-dependent transcription factor ATF-4, UniProt P18848), 1 copy
BATF3 (Basic leucine zipper transcriptional factor ATF-like 3, UniProt Q9NR55), 1 copy

Evidence: physical interaction evidence used in manual assertion (ECO:0000353); intact:EBI-26588671
References: PMID 23661758, PMID 28186491, PMID 28566324

Complex: bZIP transcription factor complex, ATF4-BATF3
Complex Portal accession: CPX-6524
Also called: ATF4-BATF3 transcription factor complex

Transcription factor complex which binds to a specific DNA consensus sequence to regulate transcription. The DNA recognition sequence depends on the composition of the bZIP dimer with the complex either binding to the preferred region of one of the partners or to a novel bZIP cognate site. ATF4 acts both as a regulator of normal cellular processes and also coordinates the general retrograde response to stress, acting downstream of the integrated stress response signaling pathways to decrease global translation.

Properties: Dimerization is mediated by the basic leucine-zipper (bZIP) 60-80 amino acid domain, consisting of a highly conserved DNA binding basic region and a more diversified leucine zipper dimerization region. The latter domain adopts an alpha helical structure where leucine, or leucine-like, side chains line up on the same side of the helix and interact with the alpha helix of the leucine zipper of the other family member to enable dimer formation. DNA binding specificity appears to be linked to low-affinity binding sites which guide transcription factors to their cognate target sites.

Gene Ontology: nucleus (GO:0005634); regulation of transcription by RNA polymerase II (GO:0006357); RNA polymerase II transcription regulatory region sequence-specific DNA binding (GO:0000977); DNA-binding transcription factor activity, RNA polymerase II-specific (GO:0000981); RNA polymerase II transcription regulator complex (GO:0090575); integrated stress response signaling (GO:0140467)